Organism: Salmonella newport (strain SL254)

Member: Glycogen debranching enzyme, gene glgX (SNSL254_A3804), UniProt B4SVN4, EC 3.2.1.196
  Hydrolysis of (1->6)-alpha-D-glucosidic linkages to branches with degrees of polymerization of three or four glucose residues in limit dextrin.
  Evidence for the pathway: by sequence model

Pathway: glycogen degradation (glycan degradation) in Salmonella newport (strain SL254).
